One subsystem of Salb-GEM, a genome-scale metabolic model of Streptomyces albus J1074: 5 reactions and 3 genes.
The model file names no subsystems; reactions are grouped by the subsystem or pathway that their identifiers have in BiGG, VMH, KEGG or MetaCyc, so a group may be only a fragment of its pathway.

- H2O + UMP <=> Phosphate + Uridine in the extracellular. 5'-nucleotidase (UMP) (EC 3.1.3.5), encoded by XNR_3310. Included by getModelFromHomology
- CMP + H2O => Cytidine + Phosphate in the extracellular. 5'-nucleotidase (CMP) (EC 3.1.3.5), encoded by XNR_3310. Included by getModelFromHomology
- AMP + H2O => Adenosine + Phosphate in the extracellular. 5'-nucleotidase (AMP) (EC 3.1.3.5), encoded by XNR_3310. Included by getModelFromHomology
- GMP + H2O <=> Guanosine + Phosphate in the extracellular. 5'-nucleotidase (GMP) (EC 3.1.3.5), encoded by XNR_3310. Included by getModelFromHomology
- Adenosine 5'-phosphosulfate + Diphosphate => ATP + H+ + Sulfate in the cytoplasm. ATP:sulfate adenylyltransferase (EC 2.7.7.4), encoded by XNR_0715 and XNR_0714. Included by getModelFromHomology

Subsystem: Nucleotides